CXCL8
Organism: Homo sapiens

Complexes listed under this subunit:
1. CXCL8 x2 [PDB; PDB:1qe6, PDB:1icw, PDB:1il8, PDB:6wzm, PDB:2il8]
2. CXCL8-ACKR1, atypical receptor-ligand complex: CXCL8, ACKR1 [ComplexPortal; PMID 27375622, 36725964, 14755292]
3. CXCL8-CXCR1 receptor-ligand complex: CXCL8 x2, CXCR1 [ComplexPortal, PDB; PMID 29143165, 36725964, 14755292, 37433790; PDB:1ilp, PDB:6XMN, PDB:1ILP, PDB:1ilq, PDB:6xmn, PDB:1ILQ]